# ATP-binding cassette, subfamily B, multidrug efflux pump
KEGG ortholog K18893
Symbol: vcaM

Pathways:
* ABC transporters (map02010)

Functional classification:
* KEGG Orthology (KO) > Brite Hierarchies > Protein families: signaling and cellular processes > Transporters
* Transporters > ABC transporters, eukaryotic type > ABCB (MDR/TAP) subfamily > ABCB-BAC subgroup

Genes in model organisms:
* Pseudomonas aeruginosa PAO1: PA3228

Cross-references:
* COG: COG1132
* TC: 3.A.1

References:
* Huda N et al. Molecular cloning and characterization of an ABC multidrug efflux pump, VcaM, in Non-O1 Vibrio cholerae. Antimicrob Agents Chemother 47:2413-7 (2003) doi:10.1128/AAC.47.8.2413-2417.2003
